Reaction: Pimelyl-[acyl-carrier protein] methyl ester + H2O = Pimelyl-[acyl-carrier protein] + methanol
Not balanced or not checked.
Compounds:
- Pimelyl-[acyl-carrier protein] methyl ester (MNXM727684; seedM:cpd21088)
- H2O (WATER; mnx:WATER), H2O, charge 0, SMILES [H]O[H]
- Pimelyl-[acyl-carrier protein] (MNXM727688; seedM:cpd21087)
- methanol (MNXM729799; chebi:17790), CH4O, charge 0, SMILES [H]OC([H])([H])[H]

The same reaction in each source database:
- ModelSEED: H2O + Pimelyl-[acyl-carrier protein] methyl ester = Methanol + Pimelyl-[acyl-carrier protein]

Names: pimelyl-[acyl-carrier protein] methyl ester hydrolase; BioH; R09725; pimeloyl-[acyl-carrier protein]-methyl-ester hydrolase; pimelyl-[acyl-carrier protein] methyl ester esterase; pimeloyl-[acyl-carrier protein] methyl ester esterase
EC numbers: 3.1.1.85 (pimeloyl-[acyl-carrier protein] methyl ester esterase)
Source identifiers: ModelSEED rxn16573
MetaNetX MNXR173808
